Data on one enzyme class from the literature (BRENDA) (part 4 of 6)
Reaction: 1-alkyl-2-acetyl-sn-glycero-3-phosphocholine + H2O = 1-alkyl-sn-glycero-3-phosphocholine + acetate
Reaction and mechanism in Rattus norvegicus: 1-alkyl-2-acetyl-sn-glycero-3-phosphocholine + H2O = 1-alkyl-sn-glycero-3-phosphocholine + acetate (isozyme II of the enzyme also performs platelet-activating factor-dependent transacetylation, transfer of an acetyl group from platelet-activating factor to endogenous acceptor lipids) [Bae 2000]
Natural substrates and products in Rattus norvegicus: 1-O-alkyl-2-acetyl-sn-glycero-3-phosphocholine + H2O -> ? (i.e. PAF) [Blank 1981]; 2-acetyl-1-alkyl-sn-glycero-3-phosphocholine + H2O -> 1-alkyl-sn-glycero-3-phosphocholine + acetate (i.e. platelet-activation factor, reaction leads to inactivation of the factor and therefore inhibitsthe initiation of inflammation processes) [Tjoelker 2000]; 2-acetyl-1-O-alkyl-sn-glycero-3-phosphoric acid + H2O -> 1-O-alkyl-sn-glycero-3-phosphoric acid + acetate [Tjoelker 2000]; physiological functions of isozymes, overview [Tjoelker 2000]; 2-acetyl-1-alkyl-sn-glycero-3-phosphocholine + H2O -> 1-alkyl-sn-glycero-3-phosphocholine + acetate (i.e. platelet-activation factor, hyperoxemic rats show reduced enzyme activity in bronchoalveolar lavage and slightly increased levels in the plasma) [Jehle 2001]; 2-acetyl-1-alkyl-sn-glycero-3-phosphocholine + H2O -> 1-alkyl-sn-glycero-3-phosphocholine + acetate (i.e. platelet-activation factor) [Arai 2002]; substrate specificity, mammalian isozyme II possesses transacetylase activity as well [Arai 2002]; 2-acetyl-1-alkyl-sn-glycero-3-phosphocholine + H2O -> 1-alkyl-sn-glycero-3-phosphocholine + acetate (i.e. platelet-activation factor, the enzyme hydrolyzes and inactivates platelet-activating factor PAF and PAF-like phospholipids which are implicated in numerous pathological situations including bacterial endotoxemia and injury-induced oxidative damage) [Howard 2000]; 2-hexadecyl-1-alkyl-sn-glycero-3-phosphocholine + H2O -> 1-hexadecyl-sn-glycero-3-phosphocholine + acetate (i.e. platelet-activation factor, substrate and enzyme play important roles in inflammation processes) [Chroni 2000]; 1-O-alkyl-2-acetyl-sn-glycero-3-phosphocholine + H2O -> 1-O-alkyl-sn-glycero-3-phosphocholine + acetate (regulation of platelet-activating factor, anti apoptotic protein) [Bonin 2004]; recombinant platelet-activating factor-acetylhydrolase attenuates paracetamol-induced liver oxidative stress, injury, and regeneration [Grypioti 2007]
Substrates and products in Rattus norvegicus: 1-hexadecyl-2-acetyl-sn-glycerol-3-phosphocholine + H2O -> 1-hexadecyl-sn-glycerol-3-phosphocholine + acetate (i.e. PAF) [Blank 1981, Svetlov 1998]; 1-O-alkyl-2-acetyl-sn-glycero-3-phosphocholine + H2O -> 1-O-alkyl-sn-glycero-3-phosphocholine + acetate (i.e. PAF) [Blank 1981]; 1-hexadecyl-2-glutaryl-sn-glycero-3-phosphocholine + H2O -> 1-hexadecyl-glycero-3-phosphocholine + glutarate [Svetlov 1998]; 1-hexadecyl-2-succinyl-sn-glycero-3-phosphocholine + H2O -> 1-hexadecyl-glycero-3-phosphocholine + succinate [Svetlov 1998]; 2-acetyl-1-alkyl-sn-glycero-3-phosphocholine + H2O -> 1-alkyl-sn-glycero-3-phosphocholine + acetate (i.e. platelet-activation factor) [Tjoelker 2000, Jehle 2001, Howard 2000, Bae 2000]; substrate specificity of the enzyme forms and isoenzyme types [Tjoelker 2000]; 2-acetyl-1-alkyl-sn-glycero-3-phosphocholine + H2O -> 1-alkyl-sn-glycero-3-phosphocholine + acetate [Chroni 2000]; 2-acetyl-1-hexadecyl-sn-glycero-3-phosphocholine + H2O -> 1-hexadecyl-sn-glycero-3-phosphocholine + acetate (i.e. platelet-activation factor) [Chroni 2000]
Metals and ions in Rattus norvegicus: no stimulation by Ca2+ or Mg2+ [Blank 1981]
Activators (+) in Rattus norvegicus: corticoids (regulatory function on the enzyme form from plasma) [Tjoelker 2000]; platelet-activating factor (regulatory function on the enzyme form from hepatocytes) [Tjoelker 2000]; progestin (regulatory function on the enzyme form from plasma) [Tjoelker 2000]; turpentine (regulatory function on the enzyme form from plasma) [Tjoelker 2000]; zymosan (regulatory function on the enzyme form from plasma) [Tjoelker 2000]; lipopolysaccharides (induce plasma enzyme expression in several tissues, overview, induction is 50% inhibited by administration of antagonists BN 50739 and WEB 2170) [Howard 2000]; dithiothreitol (slightly acivating) [Chroni 2000]
Inhibitors (-) in Rattus norvegicus: 1-Alkyl-2,3-diacetyl-sn-glycerol (slight) [Blank 1981]; 1-Hexadecyl-2-acetyl-sn-glycero-3-phosphoethanolamine [Blank 1981]; 2-acetyl-1-acyl-glycero-sn-glycero-3-phosphocholine [Blank 1981]; 3-Hexadecyl-2-acetyl-sn-glycero-1-phosphocholine [Blank 1981]; deoxycholate [Blank 1981]; diisopropylfluorophosphate [Blank 1981]; phosphatidylcholine (from egg, long chain diacetyl type, slight) [Blank 1981]; phenylmethylsulfonyl fluoride [Svetlov 1998]; Estrogens (regulatory function on the enzyme form from plasma) [Tjoelker 2000]; lipopolysaccharides (regulatory function on the enzyme form from Kupffer cells, plasma, lung, liver, spleen, bile, kidney, thymus, peritoneal macrophages, and peripheral leukocytes) [Tjoelker 2000]; lyso-platelet-activating factor (regulatory function on the enzyme form from hepatocytes) [Tjoelker 2000]; enzyme activity of the bronchoalveolar lavage is reduced in hyperoxia, but not in plasma [Jehle 2001]; BN 50739 (antagonists of lipopolysaccharides, inhibition of induction of plasma enzyme expression) [Howard 2000]; WEB 2170 (antagonists of lipopolysaccharides, inhibition of induction of plasma enzyme expression) [Howard 2000]; Ca2+ (18% inhibition at 10 mM) [Chroni 2000]; DTNB (69% inhibition at 2 mM) [Chroni 2000]; lyso-2-hexadecyl-1-alkyl-sn-glycero-3-phosphocholine (22% inhibition at 0.05 mM) [Chroni 2000]; no inhibition by EGTA at 10 mM and acetylsalicylic acid at 0.2 mM [Chroni 2000]; phosphocholine (25% inhibition at 0.05 mM) [Chroni 2000]; PMSF (93% inhibition at 2 mM) [Chroni 2000]; 5,5'-dithiobis-2-nitrobenzoic acid [Bonin 2004]; diisopropyl fluorophosphates [Bonin 2004]
KM in Rattus norvegicus: 0.0031 mM for 1-hexadecyl-2-acetyl-sn-glycerol-3-phosphocholine [Blank 1981]; 0.0049 mM for 2-acetyl-1-alkyl-sn-glycero-3-phosphocholine (pH 7.2, 37°C) [Chroni 2000]
Specific activity in Rattus norvegicus: 0.0031 µmol/min/mg [Blank 1981]; hyperoxemic rats show reduced activity in bronchoalveolar lavage, but not in plasma [Jehle 2001]; 0.47 µmol/min/mg (supernatant fraction) [Jehle 2001]; 0.55 µmol/min/mg (alveolar type II cells and 1000 x g fraction) [Jehle 2001]; 0.77 µmol/min/mg (macrophages) [Jehle 2001]; 0.85 µmol/min/mg (100000 x g fraction) [Jehle 2001]; 1.32 µmol/min/mg (60000 x g fraction) [Jehle 2001]; 3.7 µmol/min/mg (bronchoalveolar lavage) [Jehle 2001]; 27.1 µmol/min/mg (plasma) [Jehle 2001]; PAF-AH isozyme Ib alpha1 subunit shows no transacetylase activity [Bae 2000]; 0.000012 µmol/min/mg (PAF-AH isozyme Ib alpha2 subunit, transacetylase activity) [Bae 2000]; 0.00028 µmol/min/mg (PAF-AH isozyme Ib alpha1 subunit, acetylhydrolase activity) [Bae 2000]; 0.00236 µmol/min/mg (PAF-AH isozyme Ib alpha2 subunit, acetylhydrolase activity) [Bae 2000]; 0.0408 µmol/min/mg (PAF-AH isozyme II, transacetylase activity) [Bae 2000]; 0.105 µmol/min/mg (PAF-AH isozyme II, acetylhydrolase activity) [Bae 2000]; 0.114 µmol/min/mg (plasma PAF-AH, transacetylase activity) [Bae 2000]; 0.131 µmol/min/mg (plasma PAF-AH, acetylhydrolase activity) [Bae 2000]; 0.02 µmol/min/mg (partially purified enzyme) [Chroni 2000]
Function in Rattus norvegicus: glimepiride and glibenclamide reverse elevated plasma PAF-AH activity in plasma of streptozotocin-induced hyperglycemic rats, but have no effects in control rats, overview [Wojcicka 2010]
Expression in Rattus norvegicus: up-regulated (hyperglycemia increases in plasma PAF-AH activity) [Wojcicka 2010]
Localisation in Rattus norvegicus: cytoplasm [Blank 1981]; extracellular (plasma enzyme type, secretion, physiological functions, overview) [Tjoelker 2000]; intracellular (4 isozymes, i.e. isozyme Ia, Ib, II, and the erythrocyte form, physiological functions, overview) [Tjoelker 2000]; extracellular (secretion, association to membranes, plasma) [Jehle 2001]; membrane (cell surface) [Jehle 2001]; extracellular [Howard 2000, Wojcicka 2010]; cytosol (platelet-activating factor-dependent transacetylase) [Bae 2000]; membrane (platelet-activating factor-dependent transacetylase) [Bae 2000]; cytosol (adipocyte) [Chroni 2000]; activity in subcellular fractions [Chroni 2000]; cytosol [Bonin 2004]
Source tissue in Rattus norvegicus: brain [Blank 1981, Tjoelker 2000, Bonin 2004]; heart [Blank 1981]; kidney [Blank 1981, Tjoelker 2000, Howard 2000]; liver [Blank 1981, Tjoelker 2000]; lung [Blank 1981, Tjoelker 2000, Jehle 2001, Howard 2000]; plasma [Blank 1981, Jehle 2001, Howard 2000, Bae 2000]; spleen [Blank 1981, Tjoelker 2000, Howard 2000]; bile [Svetlov 1998, Tjoelker 2000]; hepatocyte [Svetlov 1998, Tjoelker 2000]; Kupffer cell [Svetlov 1998, Tjoelker 2000]; leukocyte (peripheral) [Tjoelker 2000]; macrophage (peritoneal) [Tjoelker 2000]; plasma (plasma isozyme is not associated with low-density lipoprotein LDL, but with high-density lipoprotein HDL) [Tjoelker 2000]; thymus [Tjoelker 2000, Howard 2000]; alveolar cell type II [Jehle 2001]; bronchoalveolar lavage [Jehle 2001]; macrophage [Jehle 2001]; blood (plasma isozyme) [Howard 2000]; Kupffer cell (only after induction of plasma isozyme expression by lipopolysaccharides) [Howard 2000]; leukocyte (circulating) [Howard 2000]; liver (lobule, Kupffer cells) [Howard 2000]; macrophage (resident ones of the liver, and peritoneal) [Howard 2000]; kidney (platelet-activating factor-dependent transacetylase) [Bae 2000]; lung (platelet-activating factor acetylhydrolase, isozymes II and Ib with alpha1 or alpha2 subunit) [Bae 2000]; adipocyte [Chroni 2000]; epididymis [Chroni 2000]; PC12-AC cell (clonal derivative of PC12 cell line) [Bonin 2004]; liver (recombinant platelet-activating factor-acetylhydrolase attenuates paracetamol-induced liver oxidative stress, injury, and regeneration) [Grypioti 2007]; serum [Wojcicka 2010]
Post-translational modification in Rattus norvegicus: side-chain modification (N-linked glycosylation) [Svetlov 1998]; glycoprotein [Howard 2000]
Variants in Rattus norvegicus: C120S (site-directed mutagenesis, residue is involved in transacetylase reaction mechanism, mutant shows 35% reduced transacetylase activity but unaltered acetylhydrolase activity) [Bae 2000]; G2A (site-directed mutagenesis, residue is involved in transacetylase reaction mechanism, mutant shows 50% reduced transacetylase activity but unaltered acetylhydrolase activity) [Bae 2000]; G2A/C120S (site-directed mutagenesis, residues are involved in transacetylase reaction mechanism, mutant shows 80% reduced transacetylase activity but unaltered acetylhydrolase activity) [Bae 2000]; S234C (site-directed mutagenesis, inactive mutant) [Bae 2000]
Subunits in Rattus norvegicus: x * 44000-45000 + x * 65000-67000, Kupffer cell, x * 30000-32000, hepatocytes, SDS-PAGE [Svetlov 1998]; monomer (intracellular isozyme II, and plasma enzyme form) [Tjoelker 2000]; trimer (the intracellular G-protein-like isozyme Ib consists of two catalytic subunits alpha1 and alpha2 and one regulatory subunit beta) [Tjoelker 2000]; isozyme I exists of alpha1 and alpha2 subunits, catalytic subunits, tertiary structure, as well as of a beta-subunit, the beta-subunit is a regulatory one, isozyme II is a monomer [Arai 2002]; x * 40000, cytosolic and membraneous PAF-TA, SDS-PAGE, x * 43491, PAF-AH isozyme II, amino acid sequence calculation [Bae 2000]; x * 66000, major part, + x * 37000, mino part, SDS-PAGE [Chroni 2000]; dimer [Bonin 2004]
Molecular weight in Rattus norvegicus: 40000 Da (x * 40000, cytosolic and membraneous PAF-TA, SDS-PAGE, x * 43491, PAF-AH isozyme II, amino acid sequence calculation) [Bae 2000]; 43491 Da (x * 40000, cytosolic and membraneous PAF-TA, SDS-PAGE, x * 43491, PAF-AH isozyme II, amino acid sequence calculation) [Bae 2000]; 37000 Da (x * 66000, major part, + x * 37000, mino part, SDS-PAGE) [Chroni 2000]; 66000 Da (x * 66000, major part, + x * 37000, mino part, SDS-PAGE) [Chroni 2000]
pH optimum in Rattus norvegicus: 7.5-8.5 [Blank 1981]; 7.4 (broad optimum) [Chroni 2000]
pH range in Rattus norvegicus: 5-7.4 (inactivation below pH 5.0, active to mild alkaline range) [Chroni 2000]
Temperature optimum in Rattus norvegicus: 37 °C (enzyme assay) [Blank 1981]; 37 °C (assay at) [Chroni 2000]
Thermal stability in Rattus norvegicus: 37 °C (30 min, stable) [Chroni 2000]; 60 °C (10 min, almost complete inactivation) [Chroni 2000]
Cloning in Rattus norvegicus: PAF-AH isozyme II, DNA and amino acid sequence determination and analysis, expression of wild-type enzyme in Escherichia coli, expression of isozyme II mutant enzymes in CHO-K1 cells [Bae 2000]
Purification in Rattus norvegicus: PAF-transacetylase from kidney cytosol, to homogeneity, recombinant PAF-AH isozyme II from Escherichia coli [Bae 2000]; from adipocyte, 45.9fold [Chroni 2000]
Application in Rattus norvegicus: medicine (potential use of PAF-AH alpha2 as pharmacologically active protein to promote cell survival) [Bonin 2004]; medicine (the use of PAF inactivator enhances the liverยs recovery from paracetamol intoxication and attenuates the severity of experimental liver injury, providing important means of improving liver function following paracetamol intoxication) [Grypioti 2007]
Reaction and mechanism in Bos taurus: 1-alkyl-2-acetyl-sn-glycero-3-phosphocholine + H2O = 1-alkyl-sn-glycero-3-phosphocholine + acetate (mechanism) [Arai 2002]; 1-alkyl-2-acetyl-sn-glycero-3-phosphocholine + H2O = 1-alkyl-sn-glycero-3-phosphocholine + acetate (Arg29 and Arg22 in the one monomer contribute to the catalytic competence of the active site across the dimer interface, and complement the catalytic triad of Ser47, Asp192, and His195 in the second monomer) [McMullen 2000]
Natural substrates and products in Bos taurus: 1-O-alkyl-2-acetyl-sn-glycero-3-phosphocholine + H2O -> ? [Hattori 1993]; 1-O-alkyl-2-acetyl-sn-glycero-3-phosphocholine + H2O -> ? (the substrate is a potent inflammatory mediator) [Hattori 1995]; 2-acetyl-1-alkyl-sn-glycero-3-phosphocholine + H2O -> 1-alkyl-sn-glycero-3-phosphocholine + acetate (biological inactivation of the platelet-activation factor by hydrolysis of the acetyl group at sn-2 position which is essential for activity of PAF) [Arai 2002]; one of the physiological roles of isozyme II is to diversify the biological function of PAF by producing different lipid mediators such as analogues of PAF and C2-ceramide, mutations of the gene encoding the enzyme lead to severe diseases, e.g. brain impairment, mental retardation, or lymphoma development [Arai 2002]; 2-acetyl-1-alkyl-sn-glycero-3-phosphocholine + H2O; comment, then products: i.e. platelet-activation factor 1-alkyl-sn-glycero-3-phosphocholine + acetate [Tiemann 2001]; enzyme plays a critical role in control of neuronal migration during cortex development [Sheffield 2001]; 1-O-alkyl-2-acetyl-sn-glycero-3-phosphocholine + H2O -> 1-O-alkyl-sn-glycero-3-phosphocholine + acetate (regulation of platelet-activating factor, protection against toxic effects of platelet-activating factor) [Lee 2005]; oxidized phospholipids + H2O -> ? (protection against toxic effects of oxidized phospholipids) [Lee 2005]; 1-O-alkyl-2-acetyl-sn-glycero-3-phosphocholine + H2O -> 1-O-alkyl-sn-glycero-3-phosphocholine + acetate (platelet-activating factor; product: lyso-platelet-activating factor) [Turk 2008]
Substrates and products in Bos taurus: 1-O-alkyl-2-acetyl-sn-glycero-3-phosphocholine + H2O -> 1-O-alkyl-sn-glycero-3-phosphocholine + acetate (i.e. PAF) [Hattori 1993, Maya 1999]; no activity against phosphatidylcholine or phosphatidylethanolamine, but hydrolysis of a phosphatidylcholine with an oxidatively fragmented acyl chain at the sn-2 position [Hattori 1993]; 1-hexadecyl-2-acetyl-sn-glycerol-3-phosphocholine + H2O -> 1-hexadecyl-sn-glycerol-3-phosphocholine + acetate (i.e. PAF) [Hattori 1995]; 1-hexadecyl-2-butyryl-sn-glycero-3-phosphocholine + H2O -> 1-hexadecyl-glycero-3-phosphocholine + butanoate [Hattori 1995]; 1-hexadecyl-2-glutaryl-sn-glycero-3-phosphocholine + H2O -> 1-hexadecyl-glycero-3-phosphocholine + glutarate [Hattori 1995]; 1-hexadecyl-2-propionyl-sn-glycero-3-phosphocholine + H2O -> 1-hexadecyl-glycero-3-phosphocholine + propionate [Hattori 1995]; 1-hexadecyl-2-succinyl-sn-glycero-3-phosphocholine + H2O -> 1-hexadecyl-glycero-3-phosphocholine + succinate [Hattori 1995]; 1-O-alkyl-2-acetyl-sn-glycero-3-phosphocholine + H2O -> 1-O-alkyl-sn-glycero-3-phosphocholine + acetate (preferred substrate for alpha2/alpha2 homodimer of brain isoform I) [Maya 1999]; 1-O-alkyl-2-acetyl-sn-glycero-3-phosphoric acid + H2O -> 1-O-alkyl-sn-glycero-3-phosphoric acid + acetate (preferred substrate for the alpha1/alpha1 homodimer and the alpha1/alpha2 heterodimer) [Maya 1999]; 2-acetyl-1-alkyl-sn-glycero-3-phosphocholine + H2O -> 1-alkyl-sn-glycero-3-phosphocholine + acetate (i.e. platelet-activation factor) [Arai 2002, McMullen 2000, Sheffield 2001]; substrate specificity, mammalian isozyme II possesses transacetylase activity as well [Arai 2002]; 2-acetyl-1-alkyl-sn-glycero-3-phosphocholine + H2O i.e. platelet-activation factor; products: 1-alkyl-sn-glycero-3-phosphocholine + acetate [Tiemann 2001]; acetylated platelet-activation factor + H2O -> ? [McMullen 2000]; 1-O-alkyl-2-acetyl-sn-glycero-3-phosphocholine + H2O -> 1-O-alkyl-sn-glycero-3-phosphocholine + acetate [Moon 2007]; selectively hydrolyzes oxidatively modified phosphatidylcholine. The purified enzyme does not degrade phospholipids with a long chain fatty acyl group at the sn-2 position [Moon 2007]; PAF-like oxidatively fragmented phospholipids produced during oxidative stress [Turk 2008]
Metals and ions in Bos taurus: Ca2+ (influences the dimerization of the enzyme) [McMullen 2000]
Inhibitors (-) in Bos taurus: diisopropylfluorophosphate (intracellular enzyme form Ib from brain) [Hattori 1993]; p-bromophenacyl bromide (intracellular enzyme form Ib from brain) [Hattori 1993]; 5,5'-dithiobis(2-nitrobenzoate) [Hattori 1995]; diisopropylfluorophosphate [Hattori 1995]; NaF (not inhibitory) [Hattori 1995]; iodoacetamide [Moon 2007]; no inactivation by NaF or dithiothreitol [Moon 2007]; p-bromophenacylbromide [Moon 2007]; phenylmethylsulfonyl fluoride [Moon 2007]
KM in Bos taurus: kinetics [McMullen 2000]; 0.082 mM for acetylated platelet-activation factor (mutant T103S, pH 7.4, 37°C) [McMullen 2000]; 0.092 mM for acetylated platelet-activation factor (mutant L48A, pH 7.4, 37°C) [McMullen 2000]; 0.135 mM for acetylated platelet-activation factor (mutant L194A, pH 7.4, 37°C) [McMullen 2000]; 0.206 mM for acetylated platelet-activation factor (wild-type enzyme, pH 7.4, 37°C) [McMullen 2000]; 0.0876 mM for 1-O-alkyl-2-acetyl-sn-glycero-3-phosphocholine [Moon 2007]
Specific activity in Bos taurus: 1.45 µmol/min/mg (intracellular enzyme form Ib from brain) [Hattori 1993]; 7.2 µmol/min/mg (cytosolic isoform II from liver) [Hattori 1995]; 0.0445 µmol/min/mg (plasma enzyme) [Hough 1997]; 0.015 µmol/min/mg [Moon 2007]; 0.1309 U/ml, early puerperium [Turk 2008]; 0.1309 U/ml, late puerperium [Turk 2008]; 0.1418 U/ml, dry period [Turk 2008]; 0.1827 U/ml, mid-lactation [Turk 2008]; 0.2177 U/ml, second trimester of pregnancy [Turk 2008]; 0.2345 U/ml, first trimester of pregnancy [Turk 2008]; 0.2345 U/ml, lactation, infertility [Turk 2008]
Localisation in Bos taurus: cytoplasm (brain enzyme) [Hattori 1993]; cytosol (isozyme II) [Arai 2002]; intracellular [Arai 2002, Sheffield 2001]; membrane (isozyme II) [Arai 2002]; cytosol [Tiemann 2001]
Source tissue in Bos taurus: brain [Hattori 1993, Maya 1999, Sheffield 2001]; liver [Hattori 1995]; seminal plasma [Hough 1997]; brain (neonatal and adult, isozyme I) [Arai 2002]; glial cell [Arai 2002]; liver (isozyme II) [Arai 2002]; distribution of hetero- and homdimer of the alpha-subunit [Arai 2002]; neuron [Arai 2002]; endometrium isozyme in endometrium is of the plasma enzyme type, enzyme activity decreases on day 20 in pregnant cows compared to cyclic cows on the same day, which show no changes in enzyme activity level [Tiemann 2001]; plasma plasma isozyme [Tiemann 2001]; brain (isoform Ib) [McMullen 2000]; mammary gland [Lee 2005]; colostrum (the greatest PAF-AH activity is detected on the day of parturition (day 0), after which its activity dramatically decreases and by day 5, the enzyme activity is less than 7% of the level at parturition) [Moon 2007]; blood serum [Turk 2008]
Post-translational modification in Bos taurus: isozyme II contains a myristoylation signal at the N-terminus [Arai 2002]
Variants in Bos taurus: H149R (brain isoform I, beta subunit, mutant has no ability to associate with the catalytic alpha-complexes) [Maya 1999]; D20N (site-directed mutagenesis, mutant is not efficiently expressed) [McMullen 2000]; D20R (site-directed mutagenesis, mutant is not efficiently expressed) [McMullen 2000]; L194A (site-directed mutagenesis, decreased Km and Vmax compared to the wild-type enzyme) [McMullen 2000]; L26A (site-directed mutagenesis, 60% reduced activity compared to the wild-type enzyme) [McMullen 2000]; L48A (site-directed mutagenesis, decreased Km and Vmax compared to the wild-type enzyme) [McMullen 2000]; R22E (site-directed mutagenesis, mutant is not efficiently expressed) [McMullen 2000]; R22K (site-directed mutagenesis, inactive mutant) [McMullen 2000]; R29K (site-directed mutagenesis, slightly reduced activity compared to the wild-type enzyme) [McMullen 2000]; T103S (site-directed mutagenesis, decreased Km and Vmax compared to the wild-type enzyme) [McMullen 2000]
Subunits in Bos taurus: trimer (1 * 45000 + 1 * 30000 + 1 * 29000, intracellular enzyme form Ib from brain, SDS-PAGE) [Hattori 1993]; monomer (1 * 60000, plasma enzyme SDS-PAGE) [Hough 1997]; trimer (the enzyme consists of two catalytic subunits alpha1 and alpha2 which form a catalytic dimer and a non-catalytic subunit beta. In addition the enzyme can aggregate to homodimers consisting of alpha1/alpha1 or alpha2/alpha2. The three forms differ in substrate specificity. The beta subunit accelerates the activity of the alpha2/alpha2 homodimer, suppresses the activity of the alpha1/alpha1 homodimer and has little influence on the activity of the alpha1/alpha2 heterodimer) [Maya 1999]; x * 40000, isozyme II, SDS-PAGE [Arai 2002]; isozyme I exists of alpha1 and alpha2 subunits, catalytic subunits, tertiary structure, as well as of a beta-subunit, the beta-subunit is a regulatory one, isozyme II is a monomer [Arai 2002]; x * 45000, plasma and endometrial enzyme, SDS-PAGE [Tiemann 2001]; determination of structure-function relationship, dimerization of the brain isozyme is essential for both catalytic activity and stability, the monomeric enzyme is unstable, the alpha1 and alpha2 are catalytic subunits, the beta-subunit is a regulatory one [McMullen 2000]; trimer (isozyme Ib, 2 * 26000, subunits alpha1 and/or subunit alpha2, + 1 * 45000, beta-subunit) [McMullen 2000]; the enzyme exists as a trimer of a beta-subunit and a dimer of alpha-subunits, which can consist of a homodimer of 2 alpha1 or 2 alpha2-subunits or of a alpha1/alpha2 heterodimer [Sheffield 2001]; monomer (1 * 43000, SDS-PAGE) [Lee 2005]; 1 * 45000, SDS-PAGE [Moon 2007]
Molecular weight in Bos taurus: 29000 Da (1 * 45000 + 1 * 30000 + 1 * 29000, intracellular enzyme form Ib from brain, SDS-PAGE) [Hattori 1993]; 30000 Da (1 * 45000 + 1 * 30000 + 1 * 29000, intracellular enzyme form Ib from brain, SDS-PAGE) [Hattori 1993]; 45000 Da (1 * 45000 + 1 * 30000 + 1 * 29000, intracellular enzyme form Ib from brain, SDS-PAGE) [Hattori 1993]; 100000 Da (intracellular enzyme form Ib from brain, gel filtration) [Hattori 1993]; 40000 Da (isoform II from liver, gel filtration) [Hattori 1995]; 60000 Da (PAGE, SDS-PAGE) [Hough 1997]; 40000 Da (x * 40000, isozyme II, SDS-PAGE) [Arai 2002]; 45000 x * 45000, plasma and endometrial enzyme, SDS-PAGE [Tiemann 2001]; 26000 Da (isozyme Ib, 2 * 26000, subunits alpha1 and/or subunit alpha2, + 1 * 45000, beta-subunit) [McMullen 2000]; 45000 Da (isozyme Ib, 2 * 26000, subunits alpha1 and/or subunit alpha2, + 1 * 45000, beta-subunit) [McMullen 2000]; 43000 Da (1 * 43000, SDS-PAGE) [Lee 2005]; 45000 Da (1 * 45000, SDS-PAGE) [Moon 2007]
pH optimum in Bos taurus: 7 (intracellular enzyme forms from brain) [Hattori 1993]; 7.4 (assay at) [McMullen 2000]
Temperature optimum in Bos taurus: 37 assay at [Tiemann 2001]; 37 °C (assay at) [McMullen 2000]
Thermal stability in Bos taurus: 20 °C (stable for 24 h) [Hough 1997]; 47.5 °C (unfolding and irreversible denaturation at pH 9.5) [McMullen 2000]; 52.3 °C (unfolding and irreversible denaturation at pH 6.5) [McMullen 2000]
Stability in Bos taurus: stable to several cycles of freezing and thawing [Hough 1997]
Crystal structure in Bos taurus: crystal structure determination and analysis of the alpha1 subunit in complex with acetate at 1.7 A resolution [Arai 2002]; purified recombinant R22K mutant, X-ray structure determination at 1.2 A resolution [McMullen 2000]; 12 mg/ml purified recombinant alpha1/alpha2 heterodimer, hanging-drop vapour diffusion method, 21°C, 17% PEG-MME 2000, 0.1 M sodium acetate, pH 6.4, 10 mM CaCl2, X-ray diffraction structure determination and analysis at resolution 2.1 A [Sheffield 2001]
Cloning in Bos taurus: brain isoform I, expression of alpha1 and alpha2 subunits in Escherichia coli, expression of the beta subunit in Sf9 cells [Maya 1999]; expression of the catalytic subunit alpha1-homodimer and alpha1-alpha2-heterodimer in Escherichia coli as GST-fusion protein, expression of wild-type and mutant enzymes as GST-fusion proteins in Escherichia coli [McMullen 2000]; expression of the alpha1/alpha2 heterodimer or alpha1 homodimer as His-tagged maltose-binding fusion protein in Escherichia coli XL1-Blue using a bi-citronic expression vector [Sheffield 2001]; active enzyme expressed in HEK 293 cells [Lee 2005]
Purification in Bos taurus: intracellular enzyme from brain, isoform Ib [Hattori 1993]; cytosolic isoform II from liver [Hattori 1995]; from seminal plasma [Hough 1997]; isozyme II from liver, and isozyme I from brain [Arai 2002]; from endometrium and plasma [Tiemann 2001]; His-tagged alpha1/alpha2 heterodimer or alpha1 homodimer as maltose-binding fusion proteins from Escherichia coli XL1-Blue, removal of tags [Sheffield 2001]
Application in Bos taurus: medicine (the gene for the beta subunit of brain enzyme isoform I is identical to a causative gene for Miller-Dieker lissencephaly) [Maya 1999]
Organism in Bos taurus: german Holstein heifers [Tiemann 2001]
Specific activity (µmol/min/mg) in Bos taurus: additional information [Tiemann 2001]
pH Optimum in Bos taurus: 7.4 PBS, assay at [Tiemann 2001]

Enzyme: EC 3.1.1.47: 1-alkyl-2-acetylglycerophosphocholine esterase.
Protein in Rattus norvegicus: studied in [Blank 1981, Svetlov 1998, Tjoelker 2000, Arai 2002, Wojcicka 2010]; male Wistar rats [Jehle 2001, Chroni 2000]; healthy and endotoxemic rats, plasma type enzyme [Howard 2000]; 2 isozymes II and Ib of platelet-activating factor acetylhydrolase PAF-AH [Bae 2000]; Pafah2 (P83006) (3 months old Wistar rats) [Bonin 2004]; Pafah1b2 (O35264), Pafah1b3 (O35263) (lysophospholipase and beta-subunit and gamma-subunit; male Wistar) [Grypioti 2007]
Names used in Rattus norvegicus: PAF acetylhydrolase [Tjoelker 2000, Howard 2000]; platelet-activating factor acetylhydrolase [Tjoelker 2000, Jehle 2001, Arai 2002, Bae 2000]; (PAF)-acetylhydrolase [Jehle 2001]; PAF-AH [Jehle 2001, Arai 2002, Howard 2000, Bae 2000, Chroni 2000]; platelet-activating factor acetylhadrolase [Howard 2000]; platelet-activating factor-dependent transacetylase, PAF-TA, and platelet-activating factor acetylhydrolase isozyme II, PAF-AH II, might be the same enzyme [Bae 2000]; platelet activating factor acetylhydrolase [Chroni 2000]; PAF acetylhydrolase I [Bonin 2004]; PAF acetylhydrolase II [Bonin 2004]; PAF-AH I [Bonin 2004]; PAF-AH II [Bonin 2004]; PAF-acetylhydrolase [Wojcicka 2010]; PAFAH [Wojcicka 2010]; platelet-activating factor acetylohydrolase [Wojcicka 2010]
Protein in Bos taurus: studied in [Hattori 1993, Hattori 1995, Hough 1997, Maya 1999, Tiemann 2001, Lee 2005]; isozymes I and II [Arai 2002]; isoform Ib [McMullen 2000]; PAFAH1B3 (Q29460) (isozyme Ib) [Sheffield 2001]; PAFAH1B3 (Q29460), PAFAH1B2P68402 (P68401) (gamma-subunit and beta-subunit) [Moon 2007]; Holstein-Frisian dairy cow [Turk 2008]
Names used in Bos taurus: PAF-AH [Arai 2002, Tiemann 2001, McMullen 2000, Sheffield 2001, Lee 2005, Moon 2007, Turk 2008]; platelet-activating factor acetylhydrolase [Arai 2002, Tiemann 2001, McMullen 2000, Sheffield 2001, Turk 2008]; PAF-acetylhydrolase [Tiemann 2001, Lee 2005]; platelet activating factor-acetylhydrolase [Lee 2005]; 1-O-alkyl-2-acetyl-sn-glycero-3-phosphocholine acetylhydrolase [Moon 2007]; PAF acetylhydrolase [Moon 2007]; platelet activating factor acetylhydrolase [Moon 2007]

References:
[Blank 1981] Blank, M.L.; Lee, T.; Fitzgerald, V.; Snyder, F. A specific acetylhydrolase for 1-alkyl-2-acetyl-sn-glycero-3-phosphocholine (a hypotensive and platelet-activating lipid) (1981), J. Biol. Chem., 256, 175-178.
[Hattori 1993] Hattori, M.; Inoue, K. Purification and characterization of bovine brain platelet-activating factor acetylhydrolase (1993), J. Biol. Chem., 268, 18748-18753.
[Hattori 1995] Hattori, K.; Hattori, M.; Adachi, H.; Tsujimoto, M.; Arai, H.; Inoue, K. Purification and characterization of platelet-activating factor acetylhydrolase II from bovine liver cytosol (1995), J. Biol. Chem., 270, 22308-22313.
[Hough 1997] Hough, S.R.; Parks, J.E. Partial purification and localization of platelet-activating factor acetylhydrolase from bovine seminal plasma (1997), J. Androl., 18, 540-548.
[Svetlov 1998] Svetlov, S.; Howard, K.M.; Debuysere, M.S.; Olson, M.S. Secretory PAF-acetylhydrolase of the rat hepatobiliary system: characterization and partial purification (1998), Am. J. Physiol., 274, G891-G900.
[Maya 1999] Maya, H.; Aoki, J.; Kato, H.; Ishii, J.; Hino, S.; Arai, H.; Inoue, K. Biochemical characterization of various catalytic complexes of the brain platelet-activating factor acetylhydrolase (1999), J. Biol. Chem., 274, 31827-31832.
[Tjoelker 2000] Tjoelker, L.W.; Stafforini, D.M. Platelet-activating factor acetylhydrolases in health and disease (2000), Biochim. Biophys. Acta, 1488, 102-123.
[Jehle 2001] Jehle, R.; Schlame, M.; Buttner, C.; Frey, B.; Sinha, P.; Rustow, B. Platelet-activating factor (PAF)-acetylhydrolase and PAF-like compounds in the lung: effects of hyperoxia (2001), Biochim. Biophys. Acta, 1532, 60-66.
[Arai 2002] Arai, H.; Koizumi, H.; Aoki, J.; Inoue, K. Platelet-activating factor acetylhydrolase (PAF-AH) (2002), J. Biochem., 131, 635-640.
[Howard 2000] Howard, K.M.; Olson, M.S. The expression and localization of plasma platelet-activating factor acetylhydrolase in endotoxemic rats (2000), J. Biol. Chem., 275, 19891-19896.
[Bae 2000] Bae, K.; Longobardi, L.; Karasawa, K.; Malone, B.; Inoue, T.; Aoki, J.; Arai, H.; Inoue, K.; Lee, T. Platelet-activating factor (PAF)-dependent transacetylase and its relationship with PAF acetylhydrolases (2000), J. Biol. Chem., 275, 26704-26709.
[Chroni 2000] Chroni, A.; Mavri-Vavayanni, M. Characterization of a platelet activating factor acetylhydrolase from rat adipocyte (2000), Life Sci., 67, 2807-2825.
[Tiemann 2001] Tiemann, U.; Tomek, W.; Schneider, F.; Wollenhaupt, K.; Kanitz, W.; Becker, F.; Pohland, R.; Alm, H. Platelet-activating factor (PAF)-like activity, localization of PAF receptor (PAF-R) and PAF-acetylhydrolase (PAF-AH) activity in bovine endometrium at different stages of the estrous cycle and early pregnancy (2001), Prostaglandins, 65, 125-141.
[McMullen 2000] McMullen, T.W.; Li, J.; Sheffield, P.J.; Aoki, J.; Martin, T.W.; Arai, H.; Inoue, K.; Derewenda, Z.S. The functional implications of the dimerization of the catalytic subunits of the mammalian brain platelet-activating factor acetylhydrolase (Ib) (2000), Protein Eng., 13, 865-871.
[Sheffield 2001] Sheffield, P.J.; McMullen, T.W.; Li, J.; Ho, Y.S.; Garrard, S.M.; Derewenda, U.; Derewenda, Z.S. Preparation and crystal structure of the recombinant alpha(1)/alpha(2) catalytic heterodimer of bovine brain platelet-activating factor acetylhydrolase Ib (2001), Protein Eng., 14, 513-519.
[Lee 2005] Lee, E.; Lee, S.J.; Lee, T.Y.; Chang, H.W. cDNA cloning and expression of biologically active platelet activating factor-acetylhydrolase (PAF-AH) from bovine mammary gland (2005), Biol. Pharm. Bull., 28, 580-583.
[Bonin 2004] Bonin, F.; Ryan, S.D.; Migahed, L.; Mo, F.; Lallier, J.; Franks, D.J.; Arai, H.; Bennett, S.A. Anti-apoptotic actions of the platelet-activating factor acetylhydrolase I alpha2 catalytic subunit (2004), J. Biol. Chem., 279, 52425-52436.
[Moon 2007] Moon, T.C.; Son, S.Y.; Chang, H.W. Purification and characterization of 45 kDa PAF acetylhydrolase from bovine colostrum (2007), Biol. Pharm. Bull., 30, 1668-1673.
[Grypioti 2007] Grypioti, A.D.; Mykoniatis, M.; Demopoulos, C.A.; Kostopanagiotou, G. Recombinant platelet-activating factor-acetylhydrolase attenuates paracetamol-induced liver oxidative stress, injury, and regeneration (2007), Digest. Dis. Sci., 52, 192-199.
[Turk 2008] Turk, R.; Juretic, D.; Geres, D.; Bacic, G.; Milesevic, M.; Flegar-Mestric, Z.; Turk, N.; Svetina, A. Bovine platelet-activating factor acetylhydrolase (PAF-AH) activity related to fertility (2008), Anim. Reprod. Sci., 105, 344-353.
[Wojcicka 2010] Wojcicka, G.; Jamroz-Wisniewska, A.; Marciniak, A.; Lowicka, E.; Beltowski, J. The differentiating effect of glimepiride and glibenclamide on paraoxonase 1 and platelet-activating factor acetylohydrolase activity (2010), Life Sci., 87, 126-132.